2-Oxocyclohexane-1-carbonyl-CoA (cpd06705) in ModelSEED biochemistry

formula C28H40N7O18P3S, charge -4, mass 888.0; SMILES CC(C)(COP(=O)([O-])OP(=O)([O-])OC[C@H]1O[C@@H](n2cnc3c(N)ncnc32)[C@H](O)[C@@H]1OP(=O)([O-])[O-])[C@@H](O)C(=O)NCCC(=O)NCCSC(=O)C1CCCCC1=O; InChIKey BGLNPJARTQOCKR-OXXAVVHVSA-J

Synonyms: 2-Ketocyclohexane-1-carboxyl-CoA; 2-ketocyclohexane-1-carbonyl-CoA; 2-ketocyclohexane-1-carboxyl-CoA

KEGG C09813; MetaCyc CPD-554

Formed in:
- NAD + 2-Hydroxycyclohexane-1-carboxyl-CoA <=> NADH + H+ + 2-Oxocyclohexane-1-carbonyl-CoA (rxn03864, EC 1.1.1.-)
Consumed in:
- H2O + 2-Oxocyclohexane-1-carbonyl-CoA <=> H+ + Pimeloyl-CoA (rxn03871, EC 3.1.2.-)